Curated chemical-gene interactions, Comparative Toxicogenomics Database
Organism: organism not stated

Interactions in context:
- the compound inhibits the reaction [TNF protein results in increased expression of CX3CL1 mRNA] (PMID 19850645)
- the compound promotes the reaction [NCOA3 protein binds to [RXRA protein binds to RXRA protein]] (PMID 15310754)

Compound: LG 268 (MeSH C423914)
